R431C mutation induces hyperproliferation, hypermotility and ER stress-induced apoptosis in podocytes
The Human FSGS-Causing ANLN R431C Mutation Induces Dysregulated PI3K/AKT/mTOR/Rac1 Signaling in Podocytes. Gentzon Hall, et al. J Am Soc Nephrol. 2018 Aug;29(8):2110-2122. PMC6065096, Figure 8

The R431C mutation induces hyperproliferation, hypermotility and ER stress-induced apoptosis in podocytes. (A) In healthy podocytes, ANLN modulates actin cytoskeletal dynamics at the slit diaphragm and facilitates prosurvival signaling through the phosphoinositide 3-kinase (PI3K)/AKT signaling pathway. The ANLN interaction with CD2-associated protein (CD2AP) is essential to these functions. The R431C mutation disrupts the ANLN-CD2AP interaction, producing (1) dysregulated F-actin polymerization and bundling, (2) hyperactivation of the PI3K/AKT/mTOR/p70S6K/Rac1 signaling axis, and (3) activation of endoplasmic reticulum (ER) stress–induced apoptosis. Specifically, the R431C mutation distorts the secondary structure of ANLN at the F-actin binding domain (), which impairs F-actin polymerization and bundling in podocytes. These changes alter podocyte foot process architecture at the slit diaphragm, contributing to the development of proteinuria. The R431C mutation also disrupts the ANLN-CD2AP interaction through distortion of the CD2-associated protein binding region (). This uncoupling further impairs F-actin cytoskeletal dynamics and alters podocyte prosurvival signaling through the PI3K/AKT signaling pathway. Hyperactivation of the PI3K/AKT/mTOR/p70S6K/Rac1 axis enhances Rac1-mediated cytoskeletal remodeling, contributing to distortion of foot process architecture. Additionally, increased Rac1 activity induces activation of the transcriptional regulator Signal Transducer and Activator of Transcription 3 (), which promotes podocyte proliferation. In a parallel process, the hyperactivation of mTOR induces ER stress. ER stress promotes the upregulation of calcineurin phosphatase (Cn) activity. Cn dephosphorylates/activates glycogen synthase kinase 3β (GSK-3β), which activates C/EBP homologous protein (CHOP) expression in the context of ER stress. Activation of CHOP induces caspase 3–mediated apoptotic signaling. The loss-of-function effect of the R431C mutation in vivo likely reflects the effect of R431C-induced podocyte apoptosis. R431C-induced apoptosis is attenuated by inhibition of PI3K, AKT, mTOR, GSK-3β, and Cn in vitro. (B) The R431C mutation causes podocyte dysfunction through hyperactivation of PI3K/AKT/mTOR signaling and induces podocyte apoptosis through activation of mTOR-driven ER stress. PP2A, Protein Phosphatase 2A.

Candidate Homo sapiens genes, from OCR of the figure and alias matching: ANLN, MTOR, CD2AP, RAC1
